Organism: Homo sapiens
Source: OmniPath curated transcription factor targets

Targets, with the resources that list them (1):
- AR (androgen receptor): CollecTRI, DoRothEA, TRRUST; PMID 21454491

Transcription factor: HEYL (hes related family bHLH transcription factor with YRPW motif like)
